Possible Homo sapiens genes, matched automatically to the figure's text: HK2, HK1, FAS, SLC2A5, SLC3A2, MTOR

Caption: Metabolic profile of syngeneic vs. alloreactive T-cells. In order to meet their metabolic demands, GvHD-driving T-cells upregulate essential metabolic pathways. Glycolysis manifests as the principal source of energy in GvHD-causing T-cells. Fueling the TCA cycle with glycolysis-derived pyruvate reinforces increased OXPHOS activity in alloreactive T-cells. Enhanced OXPHOS potentiates production of ROS radicals (O2-), which is linked to lowered levels of antioxidants. Upregulation of glutamine metabolism further enhances OXPHOS by nourishing the TCA cycle with glutamine-derived a-ketoglutarate. Alloreactive/allogeneic T-cells display a superior lipid metabolism (FAS and FAO) and PPP-activity (fueled by glutamine as an anaplerotic source) as compared to syngeneic T-cells. Likewise, expression of the metabolic checkpoints AMPK and mTOR are elevated. Increased macromolecule synthesis complies with the demand of alloreactive T-cells for rapid cell growth and proliferation. AMPK, AMP-activated protein kinase; FAS, Fatty acid synthesis; FAO, Fatty acid oxidation; GvHD, Graft-versus-host-disease; mTOR, Mammalian target of rapamycin; OXPHOS, Oxidative phosphorylation; PPP, Pentose phosphate pathway; TCA, Tricarboxylic acid cycle.
Paper: T-Cell Metabolism in Graft Versus Host Disease. Franziska Karl, et al. Front Immunol. 2021;12:760008. PMC8586445, F1
Pathway figure: T-Cell Metabolism in Graft Versus Host Disease
